RHOQP3 (Homo sapiens): relations recorded in Comparative Toxicogenomics Database

RHOQP3 is affected by temozolomide [PMID 31758290].